Automatic matches of the figure's words to Homo sapiens gene names (unchecked): LRAT, RPE, RPE65

Caption: Proposed alternative metabolic/antidotal pathway of atRAL in the retina. In the visual (retinoid) cycle, after light exposure, atRAL is released from rhodopsin into the cytoplasm of photoreceptor cells. Subsequently, atRAL is reduced into atROL (also called vitamin A) and transported from ROS into RPE cells with the help of IRBP. Next, all-trans-retinyl ester is generated by lecithin:retinol acyltransferase (LRAT)-mediated esterification of atROL and then undergoes isomerization to produce 11-cis-ROL with the action of RPE65. RDH5 oxidizes 11-cis-ROL into 11-cis-RAL, which is transported back into the ROS and binds to free opsin to regenerate fresh rhodopsin. However, when clearance of atRAL in the visual (retinoid) cycle is disrupted, atRAL is overaccumulated and causes toxicity to both photoreceptor and RPE cells. Accordingly, we propose an alternative detoxification module or metabolic pathway of atRAL in the retina. Excess atRAL provokes the formation of atRAL-dimer in both ROS and RPE in an undefined manner. Phagocytosis of shed ROS by RPE cells on a daily basis translocates atRAL, all-trans–NR-PE, atRAL-dimer, and photocleavage products of atRAL-dimer resident in the ROS into the RPE. It should be mentioned that an additional source of atRAL in the RPE is all-trans–NR-PE decomposition. Light-mediated fragmentation of atRAL-dimer does not cause damage to RPE cells and produces low-molecular-weight cleavage products that may readily pass through membranes to enter the intercellular matrix, thereby being metabolically eliminated.
Paper: Conversion of all-trans-retinal into all-trans-retinal dimer reflects an alternative metabolic/antidotal pathway of all-trans-retinal in the retina. Zhan Gao, et al. J Biol Chem. 2018 Sep 14;293(37):14507-14519. PMC6139543, F11
Pathway figure: Proposed alternative metabolic/antidotal pathway of atRAL in the retina
